A KEGG ortholog group

[Pathways]
* Two-component system (map02020)

[Functional classification]
* KEGG Orthology (KO) > Brite Hierarchies > Protein families: metabolism > Protein kinases
* KEGG Orthology (KO) > Brite Hierarchies > Protein families: signaling and cellular processes > Two-component system
* Enzymes > 2. Transferases > 2.7  Transferring phosphorus-containing groups > 2.7.13  Protein-histidine kinases > 2.7.13.3  histidine kinase
* Protein kinases > Histidine kinases > OmpR family
* Two-component system > OmpR family > BaeS-BaeR (envelope stress response)

This ortholog is two-component system, OmpR family, sensor histidine kinase BaeS.
KEGG ortholog K07642
Symbol: baeS, smeS
EC: 2.7.13.3

[Genes in model organisms]
* Escherichia coli K-12 MG1655: baeS

[Cross-references]
* COG: COG0642
* GO: 0000155

[References]
* Yamamoto K et al. Functional characterization in vitro of all two-component signal transduction systems from Escherichia coli. J Biol Chem 280:1448-56 (2005) doi:10.1074/jbc.M410104200
